DLL3 (Homo sapiens): relations recorded in Comparative Toxicogenomics Database
This database curates links between chemicals and genes. Its gene-to-gene pairs are inferred by rule, often only because both genes are linked to the same chemical, so the cited papers may not show a direct effect.

DLL3 has its expression controlled by NOG [PMID 27188386].
DLL3 is affected by 17beta-estradiol [PMID 22574217]; 5-aza-2'-deoxycytidine [PMID 23300844]; Arsenic [PMID 25304211]; CGP 52608 [PMID 28238834]; FR900359 [PMID 37730182]; N-Nitrosopyrrolidine [PMID 32234424]; Resveratrol [PMID 23557933]; acrylamide [PMID 32763439]; all-trans-retinoic acid [PMID 23724009]; benzo[a]pyrene [PMID 27901495]; bisphenol A [PMID 31601247]; cisplatin [PMID 23300844]; clothianidin [PMID 31626844]; cobalt dichloride [PMID 19376846]; dorsomorphin [PMID 27188386]; hydrogen peroxide [PMID 21179406]; lead(0) [PMID 28903495]; phenylmercury acetate [PMID 26272509, 27188386]; silicon dioxide [PMID 25895662]; sodium arsenite [PMID 34032870]; temozolomide [PMID 31758290]; tunicamycin [PMID 22378314]; valproic acid [PMID 25979313, 29154799].
DLL3 is in a complex with RORA.